Regulon: GulR regulon
Organism: Azorhizobium caulinodans ORS 571
Source: RegPrecise 3
Regulator type: Transcription factor
Size: 5 genes in 2 operons
Method: comparative genomics reconstruction; positions are relative to the first gene's start codon
Biological process: Glucarate utilization; Galactarate utilization
Regulator family: LysR
Regulator locus tag: AZC_2639
Regulog: GulR - Rhizobiales

Regulated operons:
Operon kdgD-kgsD-garD
  Site: ACTGATCCCAAAAACGCATCGAT at -70 (score 5.4)
  kdgD (AZC_2638): 5-dehydro-4-deoxyglucarate dehydratase (EC 4.2.1.41)
  kgsD (AZC_2637): Alpha-ketoglutaric semialdehyde dehydrogenase (EC 1.2.1.26)
  garD (AZC_2636): D-galactarate dehydratase (EC 4.2.1.42)
Operon gudP-gulR
  Site: ATCAATCCAAAAAATGGAATGAT at -304 (score 5.5)
  gudP (AZC_2640): D-glucarate permease / D-galactarate permease
  gulR (AZC_2639): Predicted glucarate/galactarate utilization regulator, LysR family
